Organism: Leptospira interrogans serogroup Icterohaemorrhagiae serovar copenhageni (strain Fiocruz L1-130)

Sub-pathway: biotin from 7,8-diaminononanoate
Step 1 of 2: ATP-dependent dethiobiotin synthetase BioD, gene bioD (LIC_11779), UniProt Q72RG6, EC 6.3.3.3
  (7R,8S)-7,8-diammoniononanoate + CO2 + ATP = (4R,5S)-dethiobiotin + ADP + phosphate + 3 H(+) [RHEA:15805]
  Cofactors: Mg(2+)
  Location: Cytoplasm
  Function: Catalyzes a mechanistically unusual reaction, the ATP-dependent insertion of CO2 between the N7 and N8 nitrogen atoms of 7,8-diaminopelargonic acid (DAPA, also called 7,8-diammoniononanoate) to form a ureido ring.
  Evidence for the pathway: by sequence model
Step 2 of 2: Biotin synthase, gene bioB (LIC_11777), UniProt Q72RG8, EC 2.8.1.6
  (4R,5S)-dethiobiotin + (sulfur carrier)-SH + 2 reduced [2Fe-2S]-[ferredoxin] + 2 S-adenosyl-L-methionine = (sulfur carrier)-H + biotin + 2 5'-deoxyadenosine + 2 L-methionine + 2 oxidized [2Fe-2S]-[ferredoxin] [RHEA:22060]
  Cofactors: [4Fe-4S] cluster, [2Fe-2S] cluster
  Evidence for the pathway: by sequence model

Pathway: biotin biosynthesis (cofactor biosynthesis) in Leptospira interrogans serogroup Icterohaemorrhagiae serovar copenhageni (strain Fiocruz L1-130).
